MRPS23: innate immunity interactions
Curated in InnateDB. Organism: Homo sapiens.

- ZNF707 interacts with MRPS23 (physical association). anti tag coimmunoprecipitation, epithelial cell, embryonic kidney cell line, PMID 26186194